Caption: Schematic representation summarizing the intracellular events involved in the neurotrophic activities of PACAP on PC12 cells. PACAP induction of Egr1expression is required for neuritogenesis. This effect of PACAP proceeds through a cAMP/ERK-dependent, PKA-independent pathway. PACAP also increases cell size by inducing effectors such as villin 2. Finally, PACAP blocks cell proliferation in a partially PKA-dependent manner through transcription mechanisms that remain to be identified. AC, adenylate cyclase; DAG, diacyl glycerol; PLC, phospho-lipase C; PMA, phorbol 12-myristate 13-acetate. Full arrow, established regulation; dotted arrow, assumed regulation.
Paper: A cAMP-Dependent, Protein Kinase A-Independent Signaling Pathway Mediating Neuritogenesis through Egr1 in PC12 Cells. Aurélia Ravni, et al. Mol Pharmacol. ;73(6):1688-1708. PMC4188547, F13
Pathway figure: Schematic representation summarizing the intracellular events involved in the neurotrophic activities of PACAP on PC12 cells
